# TSHZ3 (teashirt zinc finger homeobox 3)

Organism: Homo sapiens
Source: CollecTRI
Content: signed transcription factor to target gene interactions collected from curated and text-mined resources

Repressed targets (1):
- CASP4 (caspase 4): SIGNOR; PMID 19343227

Targets with no sign in the literature, counted as activated by default (5):
- BMP4 (bone morphogenetic protein 4): ExTRI; PMID 18776146
- MYOCD (myocardin): ExTRI; PMID 18776146
- MYOD1 (myogenic differentiation 1): ExTRI; PMID 21543328
- MYOG (myogenin): ExTRI; PMID 21543328
- SHH (sonic hedgehog signaling molecule): ExTRI; PMID 18776146
